(E)-gamma-bisabolene synthase
Rhea reaction RHEA:28298

Enzyme classification: EC 4.2.3.59, (E)-gamma-bisabolene synthase
Equation: (2E,6E)-farnesyl diphosphate = (E)-gamma-bisabolene + diphosphate
Left side:
- (2E,6E)-farnesyl diphosphate [2-trans,6-trans-farnesyl diphosphate(3−)]: CHEBI:175763; formula C15H25O7P2, charge -3; SMILES CC(C)=CCC/C(C)=C/CC/C(C)=C/COP(=O)([O-])OP(=O)([O-])[O-]
Right side:
- (E)-gamma-bisabolene [(E)-γ-bisabolene]: CHEBI:49239; formula C15H24, charge 0; SMILES CC(C)=CCC/C(C)=C1/CC=C(C)CC1
- diphosphate [diphosphate(3−)]: CHEBI:33019; formula HO7P2, charge -3; SMILES O=P([O-])([O-])OP(=O)([O-])O
Reaction SMILES (left to right): CC(C)=CCC/C(C)=C/CC/C(C)=C/COP(=O)([O-])OP(=O)([O-])[O-]>>CC(C)=CCC/C(C)=C1/CC=C(C)CC1.O=P([O-])([O-])OP(=O)([O-])O
Status: approved, chemically balanced.
Cross-references: MetaCyc RXN-8549; KEGG R09619

Enzymes curated in Swiss-Prot (4 proteins, 3 organisms):
- Pseudotsuga menziesii (Douglas-fir) (Abies menziesii): TPS3, (E)-gamma-bisabolene synthase (Q4QSN4; experimental; PMID:15921711)
- Solanum habrochaites (Wild tomato) (Lycopersicon hirsutum): TPS14a, Sesquiterpene synthase 14a (G8H5M9; physiological direction left-to-right; experimental; PMID:21818683); TPS14b, Sesquiterpene synthase 14b (G8H5N1; physiological direction left-to-right; experimental; PMID:21818683)
- Solanum lycopersicum (Tomato) (Lycopersicon esculentum): TPS14, Sesquiterpene synthase 14 (G5CV54; physiological direction left-to-right; experimental; PMID:21813655)

Literature: PMID:21818683, PMID:15921711
